TTLL2 (Homo sapiens): relations recorded in Comparative Toxicogenomics Database
Pathway Commons computed the links between genes from records about chemicals. Many just mean that two genes share a chemical or a treatment in the cited papers.

TTLL2 is affected by CGP 52608 [PMID 28238834]; aflatoxin B1 [PMID 30157460]; benzo[a]pyrene [PMID 27901495]; bisphenol A [PMID 31601247]; urethane [PMID 28818685]; valproic acid [PMID 29154799].
TTLL2 is in a complex with RORA.